Venom plasminogen activator LV-PA (UniProt Q27J47, HMDBP13528); also called LMUT0402S, Plasminogen activating proteinase, Snake venom serine protease, SVSP

Organism: Lachesis muta muta
EC: 3.4.21.-
Specific function: Snake venom serine protease that activates plasminogen. Weakly hydrolyzes the alpha chain of human fibrinogen without releasing fibrinopeptide A. Does not hydrolyze plasma kallikrein or factor Xa. Does not clot fibrinogen. Does not affect platelet function. Induces hypotensive effects on rats. Shows a preferential cleavage at Lys-|-Xaa over Arg-|-Xaa bonds.
Domains: Trypsin (PF00089)

Gene Ontology
Biological process: regulation of blood pressure
Cellular component: extracellular region
Molecular function: toxin activity; serine-type endopeptidase activity

References
PMID 17034951, PMID 16582429, PMID 10871053